L-serine + 7 malonyl-CoA + acetyl-CoA + 2 S-adenosyl-L-methionine + 8 NADPH + ATP + 11 H(+) = (5S)-3-[(2E,6R,8E,10E,12E)-2,6-dimethyltetradeca-2,8,10,12-tetraenoyl]-5-(hydroxymethyl)pyrrolidine-2,4-dione + AMP + 2 S-adenosyl-L-homocysteine + 7 CO2 + diphosphate + 8 NADP(+) + 8 CoA + 6 H2O
Rhea reaction RHEA:67324

Left side:
- L-serine [L-serine zwitterion]: CHEBI:33384; formula C3H7NO3, charge 0; SMILES [NH3+][C@@H](CO)C(=O)[O-]
- acetyl-CoA [acetyl-CoA(4−)]: CHEBI:57288; formula C23H34N7O17P3S, charge -4; SMILES CC(=O)SCCNC(=O)CCNC(=O)[C@H](O)C(C)(C)COP(=O)([O-])OP(=O)([O-])OC[C@H]1O[C@@H](n2cnc3c(N)ncnc32)[C@H](O)[C@@H]1OP(=O)([O-])[O-]
- ATP [ATP(4−)]: CHEBI:30616; formula C10H12N5O13P3, charge -4; SMILES Nc1ncnc2c1ncn2[C@@H]1O[C@H](COP(=O)([O-])OP(=O)([O-])OP(=O)([O-])[O-])[C@@H](O)[C@H]1O
- 7 x malonyl-CoA [malonyl-CoA(5−)]: CHEBI:57384; formula C24H33N7O19P3S, charge -5; SMILES CC(C)(COP(=O)([O-])OP(=O)([O-])OC[C@H]1O[C@@H](n2cnc3c(N)ncnc32)[C@H](O)[C@@H]1OP(=O)([O-])[O-])[C@@H](O)C(=O)NCCC(=O)NCCSC(=O)CC(=O)[O-]
- 2 x S-adenosyl-L-methionine [S-adenosyl-L-methionine zwitterion]: CHEBI:59789; formula C15H23N6O5S, charge 1; SMILES C[S+](CC[C@H]([NH3+])C(=O)[O-])C[C@H]1O[C@@H](n2cnc3c(N)ncnc32)[C@H](O)[C@@H]1O
- 8 x NADPH [NADPH(4−)]: CHEBI:57783; formula C21H26N7O17P3, charge -4; SMILES NC(=O)C1=CN([C@@H]2O[C@H](COP(=O)([O-])OP(=O)([O-])OC[C@H]3O[C@@H](n4cnc5c(N)ncnc54)[C@H](OP(=O)([O-])[O-])[C@@H]3O)[C@@H](O)[C@H]2O)C=CC1
- 11 x H(+) [hydron]: CHEBI:15378; formula H, charge 1; SMILES [H+]
Right side:
- (5S)-3-[(2E,6R,8E,10E,12E)-2,6-dimethyltetradeca-2,8,10,12-tetraenoyl]-5-(hydroxymethyl)pyrrolidine-2,4-dione [(5S)-3-[(2E,6R,8E,10E,12E)-2,6-dimethyltetradeca-2,8,10,12-tetraenoyl]-5-(hydroxymethyl)-2,4-dioxopyrrolidin-3-ide]: CHEBI:169938; formula C21H28NO4, charge -1; SMILES C/C=C/C=C/C=C/C[C@H](C)CC/C=C(\C)C(=O)[C-]1C(=O)N[C@@H](CO)C1=O
- AMP [adenosine 5'-monophosphate(2−)]: CHEBI:456215; formula C10H12N5O7P, charge -2; SMILES Nc1ncnc2c1ncn2[C@@H]1O[C@H](COP(=O)([O-])[O-])[C@@H](O)[C@H]1O
- diphosphate [diphosphate(3−)]: CHEBI:33019; formula HO7P2, charge -3; SMILES O=P([O-])([O-])OP(=O)([O-])O
- 2 x S-adenosyl-L-homocysteine [S-adenosyl-L-homocysteine zwitterion]: CHEBI:57856; formula C14H20N6O5S, charge 0; SMILES Nc1ncnc2c1ncn2[C@@H]1O[C@H](CSCC[C@H]([NH3+])C(=O)[O-])[C@@H](O)[C@H]1O
- 7 x CO2 [carbon dioxide]: CHEBI:16526; formula CO2, charge 0; SMILES O=C=O
- 8 x NADP(+) [NADP(3−)]: CHEBI:58349; formula C21H25N7O17P3, charge -3; SMILES NC(=O)c1ccc[n+]([C@@H]2O[C@H](COP(=O)([O-])OP(=O)([O-])OC[C@H]3O[C@@H](n4cnc5c(N)ncnc54)[C@H](OP(=O)([O-])[O-])[C@@H]3O)[C@@H](O)[C@H]2O)c1
- 8 x CoA [coenzyme A(4−)]: CHEBI:57287; formula C21H32N7O16P3S, charge -4; SMILES CC(C)(COP(=O)([O-])OP(=O)([O-])OC[C@H]1O[C@@H](n2cnc3c(N)ncnc32)[C@H](O)[C@@H]1OP(=O)([O-])[O-])[C@@H](O)C(=O)NCCC(=O)NCCS
- 6 x H2O [water]: CHEBI:15377; formula H2O, charge 0; SMILES O
Reaction SMILES (left to right): [NH3+][C@@H](CO)C(=O)[O-].CC(C)(COP(=O)([O-])OP(=O)([O-])OC[C@H]1O[C@@H](N2C=NC3=C2N=CN=C3N)[C@H](O)[C@@H]1OP(=O)([O-])[O-])[C@@H](O)C(=O)NCCC(=O)NCCSC(=O)CC(=O)[O-].CC(C)(COP(=O)([O-])OP(=O)([O-])OC[C@H]1O[C@@H](N2C=NC3=C2N=CN=C3N)[C@H](O)[C@@H]1OP(=O)([O-])[O-])[C@@H](O)C(=O)NCCC(=O)NCCSC(=O)CC(=O)[O-].CC(C)(COP(=O)([O-])OP(=O)([O-])OC[C@H]1O[C@@H](N2C=NC3=C2N=CN=C3N)[C@H](O)[C@@H]1OP(=O)([O-])[O-])[C@@H](O)C(=O)NCCC(=O)NCCSC(=O)CC(=O)[O-].CC(C)(COP(=O)([O-])OP(=O)([O-])OC[C@H]1O[C@@H](N2C=NC3=C2N=CN=C3N)[C@H](O)[C@@H]1OP(=O)([O-])[O-])[C@@H](O)C(=O)NCCC(=O)NCCSC(=O)CC(=O)[O-].CC(C)(COP(=O)([O-])OP(=O)([O-])OC[C@H]1O[C@@H](N2C=NC3=C2N=CN=C3N)[C@H](O)[C@@H]1OP(=O)([O-])[O-])[C@@H](O)C(=O)NCCC(=O)NCCSC(=O)CC(=O)[O-].CC(C)(COP(=O)([O-])OP(=O)([O-])OC[C@H]1O[C@@H](N2C=NC3=C2N=CN=C3N)[C@H](O)[C@@H]1OP(=O)([O-])[O-])[C@@H](O)C(=O)NCCC(=O)NCCSC(=O)CC(=O)[O-].CC(C)(COP(=O)([O-])OP(=O)([O-])OC[C@H]1O[C@@H](N2C=NC3=C2N=CN=C3N)[C@H](O)[C@@H]1OP(=O)([O-])[O-])[C@@H](O)C(=O)NCCC(=O)NCCSC(=O)CC(=O)[O-].CC(=O)SCCNC(=O)CCNC(=O)[C@H](O)C(C)(C)COP(=O)([O-])OP(=O)([O-])OC[C@H]1O[C@@H](N2C=NC3=C2N=CN=C3N)[C@H](O)[C@@H]1OP(=O)([O-])[O-].C[S+](CC[C@H]([NH3+])C(=O)[O-])C[C@H]1O[C@@H](N2C=NC3=C2N=CN=C3N)[C@H](O)[C@@H]1O.C[S+](CC[C@H]([NH3+])C(=O)[O-])C[C@H]1O[C@@H](N2C=NC3=C2N=CN=C3N)[C@H](O)[C@@H]1O.NC1=NC=NC2=C1N=CN2[C@@H]1O[C@H](COP(=O)([O-])OP(=O)([O-])OP(=O)([O-])[O-])[C@@H](O)[C@H]1O.NC(=O)C1=CN([C@@H]2O[C@H](COP(=O)([O-])OP(=O)([O-])OC[C@H]3O[C@@H](N4C=NC5=C4N=CN=C5N)[C@H](OP(=O)([O-])[O-])[C@@H]3O)[C@@H](O)[C@H]2O)C=CC1.NC(=O)C1=CN([C@@H]2O[C@H](COP(=O)([O-])OP(=O)([O-])OC[C@H]3O[C@@H](N4C=NC5=C4N=CN=C5N)[C@H](OP(=O)([O-])[O-])[C@@H]3O)[C@@H](O)[C@H]2O)C=CC1.NC(=O)C1=CN([C@@H]2O[C@H](COP(=O)([O-])OP(=O)([O-])OC[C@H]3O[C@@H](N4C=NC5=C4N=CN=C5N)[C@H](OP(=O)([O-])[O-])[C@@H]3O)[C@@H](O)[C@H]2O)C=CC1.NC(=O)C1=CN([C@@H]2O[C@H](COP(=O)([O-])OP(=O)([O-])OC[C@H]3O[C@@H](N4C=NC5=C4N=CN=C5N)[C@H](OP(=O)([O-])[O-])[C@@H]3O)[C@@H](O)[C@H]2O)C=CC1.NC(=O)C1=CN([C@@H]2O[C@H](COP(=O)([O-])OP(=O)([O-])OC[C@H]3O[C@@H](N4C=NC5=C4N=CN=C5N)[C@H](OP(=O)([O-])[O-])[C@@H]3O)[C@@H](O)[C@H]2O)C=CC1.NC(=O)C1=CN([C@@H]2O[C@H](COP(=O)([O-])OP(=O)([O-])OC[C@H]3O[C@@H](N4C=NC5=C4N=CN=C5N)[C@H](OP(=O)([O-])[O-])[C@@H]3O)[C@@H](O)[C@H]2O)C=CC1.NC(=O)C1=CN([C@@H]2O[C@H](COP(=O)([O-])OP(=O)([O-])OC[C@H]3O[C@@H](N4C=NC5=C4N=CN=C5N)[C@H](OP(=O)([O-])[O-])[C@@H]3O)[C@@H](O)[C@H]2O)C=CC1.NC(=O)C1=CN([C@@H]2O[C@H](COP(=O)([O-])OP(=O)([O-])OC[C@H]3O[C@@H](N4C=NC5=C4N=CN=C5N)[C@H](OP(=O)([O-])[O-])[C@@H]3O)[C@@H](O)[C@H]2O)C=CC1.[H+].[H+].[H+].[H+].[H+].[H+].[H+].[H+].[H+].[H+].[H+]>>C/C=C/C=C/C=C/C[C@H](C)CC/C=C(\C)C(=O)[C-]1C(=O)N[C@@H](CO)C1=O.NC1=NC=NC2=C1N=CN2[C@@H]1O[C@H](COP(=O)([O-])[O-])[C@@H](O)[C@H]1O.NC1=NC=NC2=C1N=CN2[C@@H]1O[C@H](CSCC[C@H]([NH3+])C(=O)[O-])[C@@H](O)[C@H]1O.NC1=NC=NC2=C1N=CN2[C@@H]1O[C@H](CSCC[C@H]([NH3+])C(=O)[O-])[C@@H](O)[C@H]1O.O=C=O.O=C=O.O=C=O.O=C=O.O=C=O.O=C=O.O=C=O.O=P([O-])([O-])OP(=O)([O-])O.NC(=O)C1=CC=C[N+]([C@@H]2O[C@H](COP(=O)([O-])OP(=O)([O-])OC[C@H]3O[C@@H](N4C=NC5=C4N=CN=C5N)[C@H](OP(=O)([O-])[O-])[C@@H]3O)[C@@H](O)[C@H]2O)=C1.NC(=O)C1=CC=C[N+]([C@@H]2O[C@H](COP(=O)([O-])OP(=O)([O-])OC[C@H]3O[C@@H](N4C=NC5=C4N=CN=C5N)[C@H](OP(=O)([O-])[O-])[C@@H]3O)[C@@H](O)[C@H]2O)=C1.NC(=O)C1=CC=C[N+]([C@@H]2O[C@H](COP(=O)([O-])OP(=O)([O-])OC[C@H]3O[C@@H](N4C=NC5=C4N=CN=C5N)[C@H](OP(=O)([O-])[O-])[C@@H]3O)[C@@H](O)[C@H]2O)=C1.NC(=O)C1=CC=C[N+]([C@@H]2O[C@H](COP(=O)([O-])OP(=O)([O-])OC[C@H]3O[C@@H](N4C=NC5=C4N=CN=C5N)[C@H](OP(=O)([O-])[O-])[C@@H]3O)[C@@H](O)[C@H]2O)=C1.NC(=O)C1=CC=C[N+]([C@@H]2O[C@H](COP(=O)([O-])OP(=O)([O-])OC[C@H]3O[C@@H](N4C=NC5=C4N=CN=C5N)[C@H](OP(=O)([O-])[O-])[C@@H]3O)[C@@H](O)[C@H]2O)=C1.NC(=O)C1=CC=C[N+]([C@@H]2O[C@H](COP(=O)([O-])OP(=O)([O-])OC[C@H]3O[C@@H](N4C=NC5=C4N=CN=C5N)[C@H](OP(=O)([O-])[O-])[C@@H]3O)[C@@H](O)[C@H]2O)=C1.NC(=O)C1=CC=C[N+]([C@@H]2O[C@H](COP(=O)([O-])OP(=O)([O-])OC[C@H]3O[C@@H](N4C=NC5=C4N=CN=C5N)[C@H](OP(=O)([O-])[O-])[C@@H]3O)[C@@H](O)[C@H]2O)=C1.NC(=O)C1=CC=C[N+]([C@@H]2O[C@H](COP(=O)([O-])OP(=O)([O-])OC[C@H]3O[C@@H](N4C=NC5=C4N=CN=C5N)[C@H](OP(=O)([O-])[O-])[C@@H]3O)[C@@H](O)[C@H]2O)=C1.CC(C)(COP(=O)([O-])OP(=O)([O-])OC[C@H]1O[C@@H](N2C=NC3=C2N=CN=C3N)[C@H](O)[C@@H]1OP(=O)([O-])[O-])[C@@H](O)C(=O)NCCC(=O)NCCS.CC(C)(COP(=O)([O-])OP(=O)([O-])OC[C@H]1O[C@@H](N2C=NC3=C2N=CN=C3N)[C@H](O)[C@@H]1OP(=O)([O-])[O-])[C@@H](O)C(=O)NCCC(=O)NCCS.CC(C)(COP(=O)([O-])OP(=O)([O-])OC[C@H]1O[C@@H](N2C=NC3=C2N=CN=C3N)[C@H](O)[C@@H]1OP(=O)([O-])[O-])[C@@H](O)C(=O)NCCC(=O)NCCS.CC(C)(COP(=O)([O-])OP(=O)([O-])OC[C@H]1O[C@@H](N2C=NC3=C2N=CN=C3N)[C@H](O)[C@@H]1OP(=O)([O-])[O-])[C@@H](O)C(=O)NCCC(=O)NCCS.CC(C)(COP(=O)([O-])OP(=O)([O-])OC[C@H]1O[C@@H](N2C=NC3=C2N=CN=C3N)[C@H](O)[C@@H]1OP(=O)([O-])[O-])[C@@H](O)C(=O)NCCC(=O)NCCS.CC(C)(COP(=O)([O-])OP(=O)([O-])OC[C@H]1O[C@@H](N2C=NC3=C2N=CN=C3N)[C@H](O)[C@@H]1OP(=O)([O-])[O-])[C@@H](O)C(=O)NCCC(=O)NCCS.CC(C)(COP(=O)([O-])OP(=O)([O-])OC[C@H]1O[C@@H](N2C=NC3=C2N=CN=C3N)[C@H](O)[C@@H]1OP(=O)([O-])[O-])[C@@H](O)C(=O)NCCC(=O)NCCS.CC(C)(COP(=O)([O-])OP(=O)([O-])OC[C@H]1O[C@@H](N2C=NC3=C2N=CN=C3N)[C@H](O)[C@@H]1OP(=O)([O-])[O-])[C@@H](O)C(=O)NCCC(=O)NCCS.[H]O[H].[H]O[H].[H]O[H].[H]O[H].[H]O[H].[H]O[H]
Status: approved, chemically balanced.

Enzymes curated in Swiss-Prot (6 proteins, 3 organisms):
- Fusarium heterosporum: eqxS, Equisetin synthetase eqxS (S4W172; physiological direction left-to-right; experimental; PMID:18652469); eqxC, Trans-enoyl reductase eqxC (S4W4F3; physiological direction left-to-right; curator inference; PMID:23614392)
- Fusarium sp. (strain FN080326): fsa1, Hybrid PKS-NRPS synthetase fsa1 (A0A0E4AZP0; physiological direction left-to-right; curator inference; PMID:25770422); fsa3, Trans-enoyl reductase fsa3 (A0A0E4FKF7; physiological direction left-to-right; curator inference; PMID:25770422)
- Gibberella fujikuroi (strain CBS 195.34 / IMI 58289 / NRRL A-6831) (Bakanae and foot rot disease fungus) (Fusarium fujikuroi): PKS-NRPS1, Trichosetin synthetase PKS-NRPS1 (S0DS59; physiological direction left-to-right; by similarity); ER, Trans-enoyl reductase (S0DXU0; physiological direction left-to-right; by similarity)

Literature: PMID:18652469, PMID:28401214, PMID:25770422
